Organism: Arabidopsis thaliana
Source: GreenCells
Tissue: leaf

Markers from single-cell data (lncRNA) (3):
- ATHA_LNC000532
- STRG.10968
- STRG.5933

Cell type: Xylem, leaf
